# DgcA, Dimethylglycine catabolism (dgcA, PA5398); also called dgcA

Organism: Pseudomonas aeruginosa PAO1
Location: Cytoplasmic
General function: choline catabolic process, glycine betaine catabolic process, oxidation-reduction process
Specific function: catalytic activity, oxidoreductase activity, FMN binding, dimethylglycine dehydrogenase activity, dimethylglycine oxidase activity